Candidate Homo sapiens genes, from OCR of the figure and alias matching: EGFR, EGF, JAK2, MTOR, PTEN, RHOA, BAX, APAF1, CASP9, CASP3, SMAD3, ZEB1

Caption: Schematic representation of the reported anticancer mechanisms of UA; key signaling pathways targeted by UA in cancer: PI3K/Akt signaling pathway inhibition -> inhibition of angiogenesis, cell survival, and proliferation; JNK signaling pathway activation-> induction of apoptosis; TGF-β1 pathway inhibition -> miR200a/b/c up-regulation -> induction of apoptosis; EGFR/JAFK2/STAT3 signaling pathway down-regulation -> G0/G1 cycle arrest -> apoptosis; ROCK1/PTEN/cytochrome c signaling pathway down-regulation-> activation of caspases -> induction of apoptosis; IKK/NF-kB pathway down-regulation -> G0/G1 cycle arrest -> apoptosis. Created with BioRender.com (accessed on 8 May 2022).
Paper: Recent Advances Regarding the Molecular Mechanisms of Triterpenic Acids: A Review (Part I). Marius Mioc, et al. Int J Mol Sci. 2022 Jul;23(14):7740. PMC9322890, F14
Pathway figure: Recent Advances Regarding the Molecular Mechanisms of Triterpenic Acids: A Review (Part I)
